[(1'E)-5'-(3',3'-dimethyloxiran-2'-yl)-3'-hydroxy-3'-methylpent-1'-en-1'-yl]-quinolinone B = yaequinolone C
Rhea reaction RHEA:74495

Left side:
- [(1'E)-5'-(3',3'-dimethyloxiran-2'-yl)-3'-hydroxy-3'-methylpent-1'-en-1'-yl]-quinolinone B: CHEBI:193079; formula C27H33NO7, charge 0; SMILES COc1ccc([C@@]2(O)c3c(ccc(/C=C/C(C)(O)CCC4OC4(C)C)c3O)NC(=O)[C@@H]2OC)cc1
Right side:
- yaequinolone C: CHEBI:193557; formula C27H33NO7, charge 0; SMILES COc1ccc([C@@]2(O)c3c(ccc(/C=C/C4(C)CCC(C(C)(C)O)O4)c3O)NC(=O)[C@@H]2OC)cc1
Reaction SMILES (left to right): COC1=CC=C([C@@]2(O)C3=C(C=CC(/C=C/C(C)(O)CCC4OC4(C)C)=C3O)NC(=O)[C@@H]2OC)C=C1>>COC1=CC=C([C@@]2(O)C3=C(C=CC(/C=C/C4(C)CCC(C(C)(C)O)O4)=C3O)NC(=O)[C@@H]2OC)C=C1
Status: approved, chemically balanced.
Cross-references: MetaCyc RXN-23351

Enzymes curated in Swiss-Prot (2 proteins, 2 organisms):
- Penicillium thymicola: penJ, Epoxide hydrolase penJ (A0A1B2CTB8; physiological direction left-to-right; experimental; PMID:25859931)
- Aspergillus nidulans (strain FGSC A4 / ATCC 38163 / CBS 112.46 / NRRL 194 / M139) (Emericella nidulans): asqB, Isochorismatase-like protein asqB (Q5AR45; physiological direction left-to-right; by similarity)

Literature: PMID:25859931
